Cdh5
Organism: Mus musculus
Protein name: Cadherin-5

Receptors in cell-cell communication lists:
1. Cdh5 (Cadherin-5): listed by Baccin 2020, CellChatDB v2, NicheNet v1; CDH5 signalling; cell-cell contact; KEGG: mmu04514; membrane ligand; curators' verdict: correct
2. Acvrl1 (Activin receptor type-1-like): listed by NicheNet v1; predicted
3. Egfr (Epidermal growth factor receptor): listed by NicheNet v1; predicted
4. Epha2 (Ephrin type-A receptor 2): listed by NicheNet v1; predicted
5. F2rl2 (Proteinase-activated receptor 3): listed by NicheNet v1; predicted
6. Kdr (Vascular endothelial growth factor receptor 2): listed by NicheNet v1; predicted
7. P2rx4 (P2X purinoceptor 4): listed by NicheNet v1; predicted
8. P2rx6 (P2X purinoceptor 6): listed by NicheNet v1; predicted
9. Ptprb (Receptor-type tyrosine-protein phosphatase beta): listed by NicheNet v1; predicted
10. Tgfbr1 (TGF-beta receptor type-1): listed by NicheNet v1; predicted
11. Tgfbr2 (TGF-beta receptor type-2): listed by NicheNet v1; predicted